# (Gal)1 (Glc)1 (GlcNAc)1 (Neu5Ac)1 (Cer)1
KEGG glycan G05915

Properties:
Mass: 818.7 (Cer)
Composition: (Gal)1 (Glc)1 (GlcNAc)1 (Neu5Ac)1 (Cer)1

Cross-references:
CCSD
GlyTouCan: G35362TE
JCGGDB: JCGG-STR000197
